Pathway figure: Elucidation of Triacylglycerol Overproduction in the C4 Bioenergy Crop Sorghum bicolor by Constraint-Based Analysis
Paper: Elucidation of Triacylglycerol Overproduction in the C4 Bioenergy Crop Sorghum bicolor by Constraint-Based Analysis. Teresa J. Clark, et al. Front Plant Sci. 2022;13:787265. PMC8892208, F2
Candidate Homo sapiens genes, from OCR of the figure and alias matching: ATP8A2, DECR1, AKAP5, TMED7, LINC01194, ELK3, EPHB1, SLC6A2, TH

Caption: Basic stoichiometries for sucrose and TAG synthesis and cellular energy cofactor budget. (A) Stoichiometries for the assimilation of CO2via the Calvin–Benson–Bassham (CBB) cycle into sucrose (green shading) or TAG based on balancing a generic plant stoichiometric model (see ) with fatty acid composition of TAG as in iTJC1414x4. Flux values are normalized relative to one mol of CO2 net assimilation. Oxygen consumption shown for TAG synthesis is due to fatty acid desaturase reactions. (B) Balance of ATP and NADPH between supply (photosynthetic light reactions) and demands (biosynthetic pathway). In modeling scenarios, the light reactions are thought to supply ATP and NADPH at a fixed ratio. If the supply ratio is above the demand ratio, then a surplus in ATP supply occurs that must dissipate in other processes. If the supply ratio is lower than the demand ratio of a biosynthesis pathway, then an NADPH surplus should result. However, mitochondrial oxidative phosphorylation allows for adjustment of the supply ratio. Otherwise, a NADPH surplus exists. CET, cyclic electron transport; F6P, fructose 6-phosphate; GAP, glyceraldehyde 3-phosphate; LET, linear electron transport; 3-PGA, 3-phosphoglycerate; PP, pentose phosphates; RuBP, ribulose 1,5-bis-phosphate; RubisCO, ribulose 1,5-bis-phosphate carboxylase/oxygenase; S7P, sedoheptulose 7-phosphate; TH, unspecified transhydrogenase activity; TP, triose phosphate (e.g., glyceraldehyde 3-phosphate, dihydroxyacetone phosphate); TAG, triacylglycerol. *photosynthetic reducing equivalents.
